Regulon: BSU33221 regulon
Species: Bacillus subtilis subsp. subtilis str. 168
Database: Abasy Atlas
Regulator gene: two-component sensor histidine kinase YvrG [cell wall processes and sublancin production and immunity (YvrG)]

Activated targets (18):
- sigX (BSU23100), RNA polymerase sigma factor SigX: weak evidence
- wprA (BSU10770), cell wall-associated protease: weak evidence
- sunA (BSU21480), bacteriocin sublancin-168: weak evidence
- rsoA (BSU33222), sigma-O factor regulatory protein RsoA: weak evidence
- ywzH (BSU38499), membrane protein: weak evidence
- bdbA (BSU21460), disulfide bond formation protein A: weak evidence
- bdbB (BSU21440), disulfide bond formation protein B: weak evidence
- sigO (BSU33230), RNA polymerase sigma factor SigO: weak evidence
- sunT (BSU21470), sublancin-168-processing and transport ATP-binding protein SunT: weak evidence
- wapA (BSU39230), wall-associated protein: weak evidence
- rsiX (BSU23090), sigma-X negative effector: weak evidence
- sunS (BSU21450), sublancin glycosyltransferase; phage SPbeta: weak evidence
- wapI (BSU39220), antitoxin of WapA tRNase: weak evidence
- dltA (BSU38500), D-alanine--poly(phosphoribitol) ligase subunit 1: weak evidence
- dltC (BSU38520), D-alanine--poly(phosphoribitol) ligase subunit 2: weak evidence
- dltD (BSU38530), poly D-alanine transfer protein DltD: weak evidence
- dltE (BSU38540), oxidoreductase: weak evidence
- dltB (BSU38510), protein DltB: weak evidence

Repressed targets (3):
- lytA (BSU35640), membrane-bound protein LytA: weak evidence
- lytB (BSU35630), amidase enhancer: weak evidence
- lytC (BSU35620), N-acetylmuramoyl-L-alanine amidase LytC: weak evidence
